Regulon: Rv0494 regulon
Organism: Mycobacterium tuberculosis H37Rv
Source: Abasy Atlas
Regulator gene: HTH-type transcriptional regulator

Activated targets (2):
- Rv0494, HTH-type transcriptional regulator: weak evidence
- Rv2514c, hypothetical protein: weak evidence

Repressed targets (5):
- Rv1632c, hypothetical protein: weak evidence
- icl, isocitrate lyase: weak evidence
- Rv3094c, hypothetical protein: weak evidence
- Rv0493c, hypothetical protein: weak evidence
- Rv3786c, hypothetical protein: weak evidence

Targets with no stated sign (18):
- purA, adenylosuccinate synthetase: weak evidence
- coaBC, bifunctional phosphopantothenoylcysteine decarboxylase/phosphopantothenate--cysteine ligase: weak evidence
- uvrB, excinuclease ABC subunit UvrB: weak evidence
- Rv1817, flavoprotein: weak evidence
- vapB14, antitoxin VapB14: weak evidence
- tgs4, diacyglycerol O-acyltransferase: weak evidence
- rbsK, ribokinase RbsK: weak evidence
- Rv3839, hypothetical protein: weak evidence
- pyrE, orotate phosphoribosyltransferase: weak evidence
- ppe10, PPE family protein PPE10: weak evidence
- mmaA1, mycolic acid methyltransferase MmaA1: weak evidence
- mrp, Mrp-like protein: weak evidence
- Rv1534, transcriptional regulator: weak evidence
- Rv3840, transcriptional regulator: weak evidence
- Rv3095, HTH-type transcriptional regulator: weak evidence
- nuoE, NADH-quinone oxidoreductase subunit E: weak evidence
- rpfD, resuscitation-promoting factor RpfD: weak evidence
- Rv2609c, membrane protein: weak evidence
